7-cyano-7-deazaguanine biosynthesis in Staphylococcus aureus (strain MRSA252)

Class: Purine metabolism

Member: 7-cyano-7-deazaguanine synthase, gene queC (SAR0765), UniProt Q6GIT0, EC 6.3.4.20
  7-carboxy-7-carbaguanine + NH4(+) + 2 ATP => 7-cyano-7-carbaguanine + 2 AMP + 2 diphosphate + 2 H(+) [RHEA:27982]
  7-carboxy-7-carbaguanine + ATP + H(+) => 7-carboxyadenylyl-7-carbaguanine + diphosphate [RHEA:85175]
  7-carboxyadenylyl-7-carbaguanine + NH4(+) => 7-amido-7-carbaguanine + AMP + 2 H(+) [RHEA:85179]
  7-amido-7-carbaguanine + ATP => 7-iminomethyladenylyl-7-carbaguanine + diphosphate [RHEA:85183]
  7-iminomethyladenylyl-7-carbaguanine => 7-cyano-7-carbaguanine + AMP + H(+) [RHEA:85187]
  Cofactors: Zn(2+)
  Evidence for the pathway: by sequence model
